AMP biosynthesis via salvage pathway in Helicobacter pylori (strain Shi470)

Class: Purine metabolism

Sub-pathway: AMP from ADP
Step 1 of 1: Adenylate kinase, gene adk (HPSH_03780), UniProt B2UTK9, EC 2.7.4.3
  AMP + ATP = 2 ADP [RHEA:12973]
  Location: Cytoplasm
  Evidence for the pathway: by sequence model

Sub-pathway: AMP from adenine
Step 1 of 1: Adenine phosphoribosyltransferase, gene apt (HPSH_04015), UniProt B2UTQ6, EC 2.4.2.7
  AMP + diphosphate = 5-phospho-alpha-D-ribose 1-diphosphate + adenine [RHEA:16609]
  Location: Cytoplasm
  Evidence for the pathway: by sequence model
